(S)-allantoin degradation in Streptomyces avermitilis (strain ATCC 31267 / DSM 46492 / JCM 5070 / NBRC 14893 / NCIMB 12804 / NRRL 8165 / MA-4680)

Class: Nitrogen metabolism

Sub-pathway: allantoate from (S)-allantoin
Step 1 of 1: Allantoinase, gene allB (SAV_1996), UniProt Q82LL4, EC 3.5.2.5
  (S)-allantoin + H2O = allantoate + H(+) [RHEA:17029]
  Cofactors: Zn(2+)
  Function: Catalyzes the conversion of allantoin (5-ureidohydantoin) to allantoic acid by hydrolytic cleavage of the five-member hydantoin ring.
  Evidence for the pathway: by sequence model

Sub-pathway: (S)-ureidoglycolate from allantoate (aminidohydrolase route)
Step 1 of 1: Probable allantoicase, gene alc (SAV_1995), UniProt Q82LL5, EC 3.5.3.4
  allantoate + H2O = (S)-ureidoglycolate + urea [RHEA:11016]
  Evidence for the pathway: by sequence model
